Pathway figure: Strategies and mechanisms of MT
Paper: Mitochondrial transfer as a driver of immune microenvironment remodeling. Xiaoya Zhang, et al. Front Immunol. 2026 Apr 01;17(NA). PMC13079018, F1
Candidate Homo sapiens genes, from OCR of the figure and alias matching: CD38, MTOR, CDC42

Caption: Strategies and mechanisms of MT. Mitochondria can be bidirectionally transported between cells via TNTs, GJCs, and EVs. TNT formation is driven by F-actin polymerization, and mitochondrial transport through TNTs is regulated by Miro1. EV endocytosis is mediated by the NAD+/CD38/cADPR pathway: under stress conditions, elevated extracellular NAD+ activates CD38 to generate the second messenger cADPR, which promotes EV complex activation, vesicle formation and release, as well as TNT induction. Gap junction–mediated mitochondrial transfer primarily involves Cx43, although its precise mechanism remains unclear
